Organism: Homo sapiens

Complexes listed under this subunit:
1. [this subunit] x4 [PDB; PDB:7poj, PDB:9dpy, PDB:7poi]

Subunit: BMP10